Regulon: MetR regulon
Organism: Vibrio salmonicida LFI1238
Source: RegPrecise 3
Regulator type: Transcription factor
Regulation mode: repressor (activator)
Size: 3 genes in 3 operons
Method: comparative genomics reconstruction; positions are relative to the first gene's start codon
Biological process: Methionine biosynthesis
Effector: Homocysteine
Regulator family: LysR
Regulator locus tag: VSAL_I0860
Regulog: MetR - Vibrionales

Regulated operons:
Operon metR
  Sites: ATGAATTTATTTCAA at -136 (score 5.1); TTGAAGGTTTTTCAC at -65 (score 4.2)
  metR (VSAL_I0860): Homocysteine-responsive transcriptional regulator of methionine metabolism, LysR family
Operon metF
  Sites: TTGAAAATCCCTCAT at -162 (score 4.3); TTGAAAAAAATTCAT at -140 (score 5.1)
  metF (VSAL_I2762): 5,10-methylenetetrahydrofolate reductase (EC 1.5.1.20)
Operon glyA
  Site: ATGAATATCTTTCAT at -182 (score 5.3)
  glyA (VSAL_I0864): Serine hydroxymethyltransferase (EC 2.1.2.1)
